# U2AF2 mutation
KEGG variant 11338v1, Homo sapiens
Type: Loss of function
Gene: U2AF2  splicing factor U2AF 65 kDa subunit isoform a

Variations
mutations; OmimVar: 191318

Networks
Spliceosome (nt06547)

Diseases
Developmental delay, dysmorphic facies, and brain anomalies (H02993)

References
Hiraide T et al. Global developmental delay, systemic dysmorphism and epilepsy in a patient with a de novo U2AF2 variant. J Hum Genet 66:1185-1187 (2021) PMID:34112922
